Decreased Na/K ATPase activity leads to Decreased proximal tubular vectorial transport
Key event relationship 1811, AOP-Wiki
Upstream event: Decreased Na/K ATPase activity
Downstream event: Decreased proximal tubular vectorial transport

Part of:
- Inhibition of complex I of the electron transport chain leading to chemical induced Fanconi syndrome (AOP 276)

Description:
The sodium/potassium (Na/K) ATPase consumes ATP to build up a sodium gradient that is the driving force for most of the proximal tubular reabsorption operated by secondary active transporters exchanging sodium for glucose, amino acids, phosphate or other ions (Jørgensen, 1986). When the ATP supply is reduced in the cell, the Na/K ATPase cannot function properly, and subsequent secondary active transports are reduced.

Biological plausibility:
The dependence of proximal tubule reabsorption on the sodium gradient built by the Na/K ATPase is one of the key aspects of proximal tubular physiology (Jørgensen, 1986; Schafer, Troutman, Watkins, & Andreoli, 1981).

Empirical evidence:
Inhibition of the Na/K ATPase activity by addition of the inhibitor ouabain causes a reduction in apical to basolateral net volume reabsorption in isolated rabbit renal cortex tubule segments (Schafer et al., 1981).

References:
Jørgensen, P. L. (1986). Structure, function and regulation of Na,K-ATPase in the kidney. Kidney International, 29(1), 10–20. https://doi.org/10.1038/KI.1986.3
Schafer, J. A., Troutman, S. L., Watkins, M. L., & Andreoli, T. E. (1981). Flow dependence of fluid transport in the isolated superficial pars recta: evidence that osmotic disequilibrium between external solutions drives isotonic fluid absorption. Kidney International, 20(5), 588–97. Retrieved from http://www.ncbi.nlm.nih.gov/pubmed/7343709